ModelSEED biochemistry: reactions without an EC number (Primary Database) (part 82 of 108)

21104 reactions.

2 ATP + NADPH + L-Tryptophan + L-Proline => H2O + NADP + 2 PPi + 2 AMP + H+ + (S)-3-(indol-3-ylmethyl)-6,7,8,8a-tetrahydropyrrolo[1,2-a]pyrazin-1-one
  62284, rxn55230; Rhea 62284, 62285, 62286, 62287
DMAPP + (S)-3-(indol-3-ylmethyl)-6,7,8,8a-tetrahydropyrrolo[1,2-a]pyrazin-1-one => PPi + (S)-3-{[2-(1,1-dimethylallyl)-indol-3-yl]methyl}-6,7,8,8a-tetrahydropyrrolo[1,2-a]pyrazin-1-one
  62288, rxn55231; MetaCyc RXN-22948; Rhea 62288, 62289, 62290, 62291
Sulfur-Acceptors + (S)-3-{[2-(1,1-dimethylallyl)-indol-3-yl]methyl}-6,7,8,8a-tetrahydropyrrolo[1,2-a]pyrazin-1-one <=> H+ + Donor-H2 + 1-hydroxy-3-{[2-(1,1-dimethylallyl)-indol-3-yl]methyl}-6H,7H,8H-5lambda(5)-pyrrolo[1,2-a]pyrazine
  62292, rxn55232; Rhea 62292, 62293, 62294, 62295; not balanced as written (CI:2)
2 FAD + 2 H+ + 2 Cl- + (+)-premalbrancheamide <=> 2 FADH2 + (+)-malbrancheamide
  62296, rxn55233; Rhea 62296, 62297, 62298, 62299
NADPH + 1-hydroxy-3-{[2-(1,1-dimethylallyl)-indol-3-yl]methyl}-6H,7H,8H-5lambda(5)-pyrrolo[1,2-a]pyrazine <=> NADP + 1-hydroxy-3-{[2-(1,1-dimethylallyl)-indol-3-yl]methyl}-4H,6H,7H,8H-pyrrolo[1,2-a]pyrazine
  62300, rxn55234; MetaCyc RXN-22949; Rhea 62300, 62301, 62302, 62303
1-hydroxy-3-{[2-(1,1-dimethylallyl)-indol-3-yl]methyl}-4H,6H,7H,8H-pyrrolo[1,2-a]pyrazine <=> (+)-premalbrancheamide
  62304, rxn55235; MetaCyc RXN-22951; Rhea 62304, 62305, 62306, 62307
FAD + H+ + Cl- + (+)-premalbrancheamide <=> FADH2 + (+)-malbrancheamide B
  62308, rxn55236; Rhea 62308, 62309, 62310, 62311
FAD + H+ + Cl- + (+)-premalbrancheamide <=> FADH2 + (+)-isomalbrancheamide B
  62320, rxn55237; Rhea 62320, 62321, 62322, 62323
FAD + H+ + Cl- + (+)-malbrancheamide B <=> FADH2 + (+)-malbrancheamide
  62324, rxn55238; Rhea 62324, 62325, 62326, 62327
FAD + H+ + Cl- + (+)-isomalbrancheamide B <=> FADH2 + (+)-malbrancheamide
  62328, rxn55239; Rhea 62328, 62329, 62330, 62331
ATP + ADP <=> AMP + adenosine 3'-diphosphate,5'-diphosphate
  62332, rxn55240; Rhea 62332, 62333, 62334, 62335
ATP <=> H+ + adenosine 3'-diphosphate,5'-phosphate
  62336, rxn55241; Rhea 62336, 62337, 62338, 62339
FAD + H+ + HBr + (+)-premalbrancheamide <=> FADH2 + (+)-malbrancheamide C
  62340, rxn55242; Rhea 62340, 62341, 62342, 62343
Uracil + FMN-N(5)-peroxide <=> H+ + Ureidoacrylate + FMN-N(5)-oxide
  62360, rxn55243; MetaCyc RXN-20707; Rhea 62360, 62361, 62362, 62363
Thymine + FMN-N(5)-peroxide <=> H+ + (Z)-2-methylureidoacrylate + FMN-N(5)-oxide
  62364, rxn55244; MetaCyc RXN-20708; Rhea 62364, 62365, 62366, 62367
NADPH + H+ + 5-10-Methylenetetrahydrofolate + uridine(54) in tRNA <=> NADP + Tetrahydrofolate + 5-methyluridine(54) in tRNA
  62372, rxn55246; Rhea 62372, 62373, 62374, 62375; not balanced as written (CPDFORMERROR)
H2O + cyclic (2R)-2,3-bisphosphoglycerate => 2 H+ + DPG
  62384, rxn55247; Rhea 62384, 62385, 62386, 62387
H2O + [(1->2)-beta-D-glucosyl](n) <=> Sophorose + [(1->2)-beta-D-glucosyl](n-2)
  62388, rxn55248; Rhea 62388, 62389, 62390, 62391; not balanced as written (CPDFORMERROR)
NAD + 1,6-Anhydro-beta-D-glucose <=> NADH + H+ + 3-dehydrolevoglucosan
  62392, rxn55249; dG'0 2.2 +/- 0.4 kcal/mol (eQuilibrator); MetaCyc RXN-20952; Rhea 62392, 62393, 62394, 62395
NAD + (+)-Pseudoephedrine <=> NADH + H+ + (S)-2-methylamino-1-phenylpropan-1-one
  62396, rxn55250; dG'0 6.3 +/- 0.3 kcal/mol (eQuilibrator); MetaCyc RXN-21135; Rhea 62396, 62397, 62398, 62399
NAD + Ephedrine <=> NADH + H+ + (S)-2-methylamino-1-phenylpropan-1-one
  62400, rxn55251; dG'0 6.3 +/- 0.3 kcal/mol (eQuilibrator); MetaCyc RXN-21134; Rhea 62400, 62401, 62402, 62403
O2 + (R)-2-hydroxyhexadecanoate => H2O + CO2 + Pentadecylic acid
  62404, rxn55252; MetaCyc RXN-20650; Rhea 62404, 62405, 62406, 62407
S-Adenosyl-L-methionine + 3,3'-di-O-methyl-4alpha-mannobiose <=> S-Adenosyl-homocysteine + H+ + 1,3,3'-tri-O-methyl-4alpha-mannobiose
  62408, rxn55253; Rhea 62408, 62409, 62410, 62411
O2 + (R)-2-Hydroxyacid <=> H2O + CO2 + Carboxylic acid
  62420, rxn55254; Rhea 62420, 62421, 62422, 62423
S-Adenosyl-L-methionine + a uridine in tRNA <=> H+ + 5-Methylthioadenosine + a 3-[(3S)-3-amino-3-carboxypropyl]uridine in tRNA
  62432, rxn55255; Rhea 62432, 62433, 62434, 62435; not balanced as written (CPDFORMERROR)
[(1->4)-alpha-D-galacturonosyl methyl ester](n) <=> 4-deoxy-6-O-methyl-L-threo-hex-4-enopyranuronate + [(1->4)-alpha-D-galacturonosyl methyl ester](n-1)
  62440, rxn55256; Rhea 62440, 62441, 62442, 62443; not balanced as written (CPDFORMERROR)
Ornithine + Canavanine <=> L-Arginine + H+ + Canaline
  62444, rxn55257; Rhea 62444, 62445, 62446, 62447
(L-glutamyl)adenylate + holo-[peptidyl-carrier protein] <=> AMP + H+ + L-glutamyl-[peptidyl-carrier protein]
  62448, rxn55258; Rhea 62448, 62449, 62450, 62451; not balanced as written (CPDFORMERROR)
ATP + L-Glutamate + holo-[peptidyl-carrier protein] <=> PPi + AMP + L-glutamyl-[peptidyl-carrier protein]
  62452, rxn55259; Rhea 62452, 62453, 62454, 62455; not balanced as written (CPDFORMERROR)
ATP + Protocatechuate + holo-[aryl-carrier protein] <=> PPi + AMP + 3,4-dihydroxybenzoyl-[aryl-carrier protein]
  62460, rxn55260; Rhea 62460, 62461, 62462, 62463; not balanced as written (CPDFORMERROR)
H2O + 1-hexadecanoyl-2-nonadioyl-sn-glycero-3-phosphocholine => H+ + Palmitate + 2-nonadioyl-sn-glycero-3-phosphocholine
  62464, rxn55261; Rhea 62464, 62465, 62466, 62467
N-(acetyl)-sphing-4-enine + 1-hexadecanoyl-2-nonadioyl-sn-glycero-3-phosphocholine <=> 2-nonadioyl-sn-glycero-3-phosphocholine + 1-hexadecanoyl-N-(acetyl)-sphing-4-enine
  62472, rxn55262; dG'0 1.3 +/- 0.2 kcal/mol (eQuilibrator); Rhea 62472, 62473, 62474, 62475
3,4-dihydroxybenzoate-adenylate + holo-[aryl-carrier protein] <=> AMP + H+ + 3,4-dihydroxybenzoyl-[aryl-carrier protein]
  62476, rxn55263; Rhea 62476, 62477, 62478, 62479; not balanced as written (CPDFORMERROR)
H2O + 1-hexadecanoyl-2-glutaroyl-sn-glycero-3-phosphocholine => H+ + Palmitate + 2-glutaroyl-sn-glycero-3-phosphocholine
  62480, rxn55264; Rhea 62480, 62481, 62482, 62483
H2O + 1-hexadecanoyl-2-(5-oxopentanoyl)-sn-glycero-3-phosphocholine => H+ + Palmitate + 2-(5-oxopentanoyl)-sn-glycero-3-phosphocholine
  62484, rxn55265; Rhea 62484, 62485, 62486, 62487
H2O + 1-hexadecanoyl-2-(9-oxononanoyl)-sn-glycero-3-phosphocholine => H+ + Palmitate + 2-(9-oxononanoyl)-sn-glycero-3-phosphocholine
  62488, rxn55266; Rhea 62488, 62489, 62490, 62491
ATP + L-Arginine + holo-[peptidyl-carrier protein] <=> PPi + AMP + L-arginyl-[peptidyl-carrier protein]
  62492, rxn55267; Rhea 62492, 62493, 62494, 62495; not balanced as written (CPDFORMERROR)
(L-arginyl)adenylate + holo-[peptidyl-carrier protein] <=> AMP + H+ + L-arginyl-[peptidyl-carrier protein]
  62500, rxn55268; Rhea 62500, 62501, 62502, 62503; not balanced as written (CPDFORMERROR)
ATP + AHBA + holo-[aryl-carrier protein] <=> PPi + AMP + 3-amino-5-hydroxybenzoyl-[aryl-carrier protein]
  62504, rxn55269; Rhea 62504, 62505, 62506, 62507; not balanced as written (CPDFORMERROR)
1,2-(9Z-octadecenoyl)-sn-glycero-3-phosphocholine + N-(acetyl)-sphing-4-enine <=> 1-(9Z-octadecenoyl)-N-(acetyl)-sphing-4-enine + (9Z-octadecenoyl)-sn-glycero-3-phosphocholine
  62508, rxn55270; Rhea 62508, 62509, 62510, 62511; not balanced as written (MI:C:-18/H:-34/O:-1/R:2)
O2 + 2-Oxoglutarate + Melatonin => CO2 + Succinate + 2-hydroxymelatonin
  62512, rxn55271; Rhea 62512, 62513, 62514, 62515
UDP-GalNAc + beta-D-galactosyl-(1->4)-beta-D-glucosyl-(1<->1)-ceramide <=> UDP + H+ + N-acetyl-beta-D-galactosaminyl-(1->4)-beta-D-galactosyl-(1->4)-beta-D-glucosyl-(1<->1')-ceramide
  62516, rxn55272; Rhea 62516, 62517, 62518, 62519
S-Adenosyl-L-methionine + a cytidine in rRNA <=> S-Adenosyl-homocysteine + H+ + an N(4)-methylcytidine in rRNA
  62520, rxn55273; Rhea 62520, 62521, 62522, 62523; not balanced as written (CPDFORMERROR)
S-Adenosyl-L-methionine + cytidine(839) in 12S rRNA <=> S-Adenosyl-homocysteine + H+ + N(4)-methylcytidine(839) in 12S rRNA
  62524, rxn55274; Rhea 62524, 62525, 62526, 62527; not balanced as written (CPDFORMERROR)
3 H+ + digoxin + 2 Fe(II)-[cytochrome c] <=> dihydrodigoxin + 2 Fe(III)-[cytochrome c]
  62528, rxn55275; Rhea 62528, 62529, 62530, 62531; not balanced as written (CPDFORMERROR)
3 H+ + digitoxin + 2 Fe(II)-[cytochrome c] <=> dihydrodigitoxin + 2 Fe(III)-[cytochrome c]
  62532, rxn55276; Rhea 62532, 62533, 62534, 62535; not balanced as written (CPDFORMERROR)
3 H+ + digoxigenin + 2 Fe(II)-[cytochrome c] <=> dihydrodigoxigenin + 2 Fe(III)-[cytochrome c]
  62536, rxn55277; Rhea 62536, 62537, 62538, 62539; not balanced as written (CPDFORMERROR)
3 H+ + ouabain + 2 Fe(II)-[cytochrome c] <=> dihydroouabain + 2 Fe(III)-[cytochrome c]
  62540, rxn55278; Rhea 62540, 62541, 62542, 62543; not balanced as written (CPDFORMERROR)
3 H+ + ouabagenin + 2 Fe(II)-[cytochrome c] <=> dihydroouabagenin + 2 Fe(III)-[cytochrome c]
  62544, rxn55279; Rhea 62544, 62545, 62546, 62547; not balanced as written (CPDFORMERROR)
UDP-D-galactopyranose + a neolactoside IV(3)-beta-GlcNAc-nLc4Cer <=> UDP + H+ + beta-D-galactosyl-(1->4)-N-acetyl-beta-D-glucosaminyl-(1->3)-beta-D-galactosyl-(1->4)-N-acetyl-beta-D-glucosaminyl-(1->3)-beta-D-galactosyl-(1->4)-beta-D-glucosyl-(1<->1')-ceramide
  62548, rxn55280; Rhea 62548, 62549, 62550, 62551
UDP-D-galactopyranose + Glucosyl-ceramides <=> UDP + H+ + beta-D-galactosyl-(1->4)-beta-D-glucosyl-(1<->1)-ceramide
  62552, rxn55281; Rhea 62552, 62553, 62554, 62555
H+ + Homoprotocatechuate => CO2 + 4-Methylcatechol
  62556, rxn55282; MetaCyc RXN-20409; Rhea 62556, 62557, 62558, 62559
H2O + (+)-Limonene + Sulfur-Acceptors <=> 2 H+ + Donor-H2 + (+)-perillyl alcohol
  62560, rxn55283; Rhea 62560, 62561, 62562, 62563; not balanced as written (CI:2)
H2O + Limonene + Sulfur-Acceptors <=> 2 H+ + Perillyl alcohol + Donor-H2
  62564, rxn55284; Rhea 62564, 62565, 62566, 62567; not balanced as written (CI:2)
H+ + 4-Hydroxymandelate => CO2 + 4-Hydroxy-benzylalcohol
  62588, rxn55285; Rhea 62588, 62589, 62590, 62591
NADPH + H+ + 8-Oxogeranial => NADP + (S)-8-oxocitronellyl enol
  62592, rxn55286; dG'0 -10.6 +/- 0.5 kcal/mol (eQuilibrator); Rhea 62592, 62593, 62594, 62595
NADH + H+ + 8-Oxogeranial => NAD + (S)-8-oxocitronellyl enol
  62596, rxn55287; dG'0 -10.6 +/- 0.5 kcal/mol (eQuilibrator); Rhea 62596, 62597, 62598, 62599
O2 + Eicosapentaenoic acid => 5-hydroperoxy-(6E,8Z,11Z,14Z,17Z)-eicosapentaenoate
  62600, rxn55288; Rhea 62600, 62601, 62602, 62603
O2 + Docosahexaenoic acid => 7-hydroperoxy-(4Z,8E,10Z,13Z,16Z,19Z)-docosahexaenoate
  62604, rxn55289; Rhea 62604, 62605, 62606, 62607
GSH + H+ + H2S + Ubidecarenone => S-Sulfanylglutathione + ubiquinol(10)
  62608, rxn55290; Rhea 62608, 62609, 62610, 62611
S-Adenosyl-L-methionine + adenosine(1832) in 18S rRNA <=> S-Adenosyl-homocysteine + H+ + N(6)-methyladenosine(1832) in 18S rRNA
  62612, rxn55291; Rhea 62612, 62613, 62614, 62615; not balanced as written (CPDFORMERROR)
GDP-beta-L-fucose + a lactoside III(4)-a-Fuc-Lc4Cer <=> GDP + H+ + a lactoside IV(2),III(4)-a-[Fuc]2-Lc4Cer
  62616, rxn55292; Rhea 62616, 62617, 62618, 62619
Lipid hydroperoxide + thioredoxin-dithiol <=> H2O + Alcohol + trdox
  62620, rxn55293; Rhea 62620, 62621, 62622, 62623; not balanced as written (CPDFORMERROR)
Lipid hydroperoxide + [glutaredoxin]-dithiol <=> H2O + Alcohol + Glutaredoxin disulfide
  62624, rxn55294; Rhea 62624, 62625, 62626, 62627; not balanced as written (CPDFORMERROR)
NADH + H+ + Lipid hydroperoxide <=> H2O + NAD + Alcohol
  62628, rxn55295; Rhea 62628, 62629, 62630, 62631
2 GSH + Lipid hydroperoxide <=> H2O + Alcohol + Oxidized glutathione
  62632, rxn55296; Rhea 62632, 62633, 62634, 62635
Lipid hydroperoxide + (R)-N(6)-dihydrolipoyl-L-lysyl-[lipoyl-carrier protein] <=> H2O + Alcohol + (R)-N(6)-lipoyl-L-lysyl-[lipoyl-carrier protein]
  62636, rxn55297; Rhea 62636, 62637, 62638, 62639; not balanced as written (CPDFORMERROR)
Lipid hydroperoxide + [mycoredoxin]-L-dithiol <=> H2O + Alcohol + [mycoredoxin]-L-disulfide
  62640, rxn55298; Rhea 62640, 62641, 62642, 62643; not balanced as written (CPDFORMERROR)
O2 + (5Z,8Z)-eicosadienoate => (5S)-hydroperoxy-(6E,8Z)-eicosadienoate
  62644, rxn55299; Rhea 62644, 62645, 62646, 62647
O2 + 12(S)-HETE => (5S)-hydroperoxy-(12S)-hydroxy-(6E,8Z,10E,14Z)-eicosatetraenoate
  62648, rxn55300; Rhea 62648, 62649, 62650, 62651
Acetyl-CoA + 6 H+ + 6 Malonyl-CoA => H2O + 7 CoA + 6 CO2 + 2,5,6,8-tetrahydroxy-2-methyl-2H,3H,4H-naphtho[2,3-b]pyran-4-one
  62652, rxn55301; Rhea 62652, 62653, 62654, 62655
DMAPP + 2,3,4,7,9-pentahydroxy-6-methyl-1H-phenalen-1-one <=> PPi + H+ + 2,4,7,9-tetrahydroxy-6-methyl-8-(2-methylbut-3-en-2-yl)-1-oxo-1H-phenalen-3-ol
  62656, rxn55302; Rhea 62656, 62657, 62658, 62659
H+ + 2,4,7,9-tetrahydroxy-6-methyl-8-(2-methylbut-3-en-2-yl)-1-oxo-1H-phenalen-3-ol <=> (2'R)-atrovenetin
  62660, rxn55303; Rhea 62660, 62661, 62662, 62663
S-Adenosyl-L-methionine + (2'R)-atrovenetin <=> S-Adenosyl-homocysteine + H+ + deoxyherqueinone
  62664, rxn55304; Rhea 62664, 62665, 62666, 62667
NADPH + O2 + H+ + deoxyherqueinone => H2O + NADP + herqueinone
  62668, rxn55305; Rhea 62668, 62669, 62670, 62671
S-Adenosyl-L-methionine + a 2'-O-methyladenosine in U2 snRNA <=> S-Adenosyl-homocysteine + H+ + an N(6)-methyl-2'-O-methyladenosine in U2 snRNA
  62672, rxn55306; Rhea 62672, 62673, 62674, 62675; not balanced as written (CPDFORMERROR)
10-Formyldihydrofolate + 5-amino-1-(5-phospho-D-ribosyl)imidazole-4-thiocarboxamide <=> H2O + H+ + Dihydrofolate + 6-Thioinosine 5'-monophosphate
  62676, rxn55307; Rhea 62676, 62677, 62678, 62679
O2 + 4 Norrubrofusarin => 2 H2O + 2 H+ + 2 ustilaginoidin A
  62688, rxn55308; Rhea 62688, 62689, 62690, 62691
O2 + 4 Eugeniin => 2 H2O + 2 cornusiin E
  62696, rxn55309; Rhea 62696, 62697, 62698, 62699
H2O + H+ + glycyldehydrophenylalanine <=> Glycine + 2,3-didehydrophenylalanine
  62704, rxn55310; Rhea 62704, 62705, 62706, 62707
NADPH + O2 + H+ + betaenone C => H2O + NADP + stemphyloxin I
  62712, rxn55311; Rhea 62712, 62713, 62714, 62715
stemphyloxin I <=> stemphyloxin II
  62716, rxn55312; Rhea 62716, 62717, 62718, 62719
3 NADPH + 3 O2 + 3 H+ + probetaenone I => 3 H2O + 3 NADP + betaenone B
  62720, rxn55313; Rhea 62720, 62721, 62722, 62723
FAD + H+ + HBr + (+)-premalbrancheamide <=> FADH2 + (+)-isomalbrancheamide C
  62724, rxn55314; Rhea 62724, 62725, 62726, 62727
FAD + H+ + HBr + (+)-malbrancheamide B <=> FADH2 + (+)-malbrancheamide D
  62728, rxn55315; Rhea 62728, 62729, 62730, 62731
FAD + H+ + HBr + (+)-isomalbrancheamide B <=> FADH2 + (+)-isomalbrancheamide D
  62732, rxn55316; Rhea 62732, 62733, 62734, 62735
DMAPP + 1-hydroxy-3-(indol-3-ylmethyl)-6H,7H,8H-5lambda(5)-pyrrolo[1,2-a]pyrazine <=> PPi + 1-hydroxy-3-{[2-(1,1-dimethylallyl)-indol-3-yl]methyl}-6H,7H,8H-5lambda(5)-pyrrolo[1,2-a]pyrazine
  62736, rxn55317; Rhea 62736, 62737, 62738, 62739
Sulfur-Acceptors + (S)-3-(indol-3-ylmethyl)-6,7,8,8a-tetrahydropyrrolo[1,2-a]pyrazin-1-one <=> H+ + Donor-H2 + 1-hydroxy-3-(indol-3-ylmethyl)-6H,7H,8H-5lambda(5)-pyrrolo[1,2-a]pyrazine
  62740, rxn55318; Rhea 62740, 62741, 62742, 62743; not balanced as written (CI:2)
H2O + ML-236B => H+ + ML-236A + (S)-2-methylbutanoate
  62744, rxn55319; dG'0 -7.2 +/- 0.6 kcal/mol (eQuilibrator); Rhea 62744, 62745, 62746, 62747
H2O + Lovastatin => H+ + (S)-2-methylbutanoate + monacolin J
  62748, rxn55320; dG'0 -7.2 +/- 0.6 kcal/mol (eQuilibrator); Rhea 62748, 62749, 62750, 62751
H2O + pravastatin lactone => H+ + (S)-2-methylbutanoate + pravastatin diol lactone
  62752, rxn55321; dG'0 -7.2 +/- 0.6 kcal/mol (eQuilibrator); Rhea 62752, 62753, 62754, 62755
O2 + 2 H+ + Lophenol + 2 Fe(II)-[cytochrome b5] <=> H2O + 4alpha-hydroxymethyl-5alpha-cholest-7-en-3beta-ol + 2 Fe(III)-[cytochrome b5]
  62756, rxn55322; Rhea 62756, 62757, 62758, 62759; not balanced as written (CPDFORMERROR)
O2 + 2 H+ + 4alpha-hydroxymethyl-5alpha-cholest-7-en-3beta-ol + 2 Fe(II)-[cytochrome b5] <=> 2 H2O + 4alpha-formyl-5alpha-cholest-7-en-3beta-ol + 2 Fe(III)-[cytochrome b5]
  62760, rxn55323; Rhea 62760, 62761, 62762, 62763; not balanced as written (CPDFORMERROR)
O2 + H+ + 4alpha-formyl-5alpha-cholest-7-en-3beta-ol + 2 Fe(II)-[cytochrome b5] <=> H2O + 4alpha-carboxy-5alpha-cholest-7-en-3beta-ol + 2 Fe(III)-[cytochrome b5]
  62764, rxn55324; Rhea 62764, 62765, 62766, 62767; not balanced as written (CPDFORMERROR)
3 O2 + 5 H+ + Lophenol + 6 Fe(II)-[cytochrome b5] <=> 4 H2O + 4alpha-carboxy-5alpha-cholest-7-en-3beta-ol + 6 Fe(III)-[cytochrome b5]
  62768, rxn55325; Rhea 62768, 62769, 62770, 62771; not balanced as written (CPDFORMERROR)
N-Acetyl-D-phenylalanine <=> N-Acetyl-L-phenylalanine
  62772, rxn55326; dG'0 -0.0 +/- 0.0 kcal/mol (eQuilibrator); Rhea 62772, 62773, 62774, 62775
3 O2 + 5 H+ + 4,4-Dimethyl-5alpha-cholesta-8-en-3beta-ol + 6 Fe(II)-[cytochrome b5] <=> 4 H2O + 4alpha-carboxy-4beta-methyl-5alpha-cholesta-8-en-3beta-ol + 6 Fe(III)-[cytochrome b5]
  62776, rxn55327; Rhea 62776, 62777, 62778, 62779; not balanced as written (CPDFORMERROR)
3 O2 + 5 H+ + 4alpha-methyl-cholesta-8-enol + 6 Fe(II)-[cytochrome b5] <=> 4 H2O + 4alpha-carboxy-5alpha-cholesta-8-en-3beta-ol + 6 Fe(III)-[cytochrome b5]
  62780, rxn55328; Rhea 62780, 62781, 62782, 62783; not balanced as written (CPDFORMERROR)
NADPH + O2 + H+ + 2 fonsecin B => 2 H2O + NADP + bifonsecin B
  62784, rxn55329; Rhea 62784, 62785, 62786, 62787
NADPH + O2 + H+ + 2 fonsecin B => 2 H2O + NADP + aurasperone B
  62788, rxn55330; Rhea 62788, 62789, 62790, 62791
NADPH + O2 + H+ + 2 rubrofusarin B => 2 H2O + NADP + nigerone
  62792, rxn55331; Rhea 62792, 62793, 62794, 62795
NADPH + O2 + H+ + 2 rubrofusarin B => 2 H2O + NADP + aurasperone A
  62796, rxn55332; Rhea 62796, 62797, 62798, 62799
NADPH + O2 + 2 7-demethylsiderin => 2 H2O + NADP + orlandin
  62800, rxn55333; Rhea 62800, 62801, 62802, 62803
NADPH + O2 + 2 7-demethylsiderin => 2 H2O + NADP + desertorin A
  62804, rxn55334; Rhea 62804, 62805, 62806, 62807
O2 + H+ + 2 julichrome Q6 + 2 reduced [2Fe-2S]-[ferredoxin] <=> 2 H2O + julichrome Q6-6 + 2 oxidized [2Fe-2S]-[ferredoxin]
  62808, rxn55335; Rhea 62808, 62809, 62810, 62811; not balanced as written (CPDFORMERROR)
O2 + 4 monapinone A => 2 H2O + 2 dinapinone A
  62812, rxn55336; Rhea 62812, 62813, 62814, 62815
O2 + 4 monapinone E => 2 H2O + 2 dinapinone E
  62816, rxn55337; Rhea 62816, 62817, 62818, 62819
O2 + 2 H+ + 1alpha,25-dihydroxy-2beta-(3-hydroxypropoxy)-cholecalciferol + 2 Fe(II)-[cytochrome b5] <=> H2O + 1alpha,25-dihydroxy-2beta-(1,3-dihydroxypropoxy)-cholecalciferol + 2 Fe(III)-[cytochrome b5]
  62820, rxn55338; Rhea 62820, 62821, 62822, 62823; not balanced as written (CPDFORMERROR)
N-Acetyllactosamine + GDP-beta-L-fucose <=> GDP + H+ + CD15 epitope
  62824, rxn55339; dG'0 -2.1 +/- 0.6 kcal/mol (eQuilibrator); Rhea 62824, 62825, 62826, 62827
GDP-beta-L-fucose + methyl-8-{[beta-D-galactosyl-(1->4)-N-acetyl-beta-D-glucosaminyl]oxy}nonanoate <=> GDP + H+ + methyl 8-{[beta-D-galactosyl-(1->4)-[alpha-L-fucosyl-(1->3)]-N-acetyl-beta-D-glucosaminyl]oxy}nonanoate
  62828, rxn55340; dG'0 -2.1 +/- 0.6 kcal/mol (eQuilibrator); Rhea 62828, 62829, 62830, 62831
GDP-beta-L-fucose + methyl 8-{[alpha-L-fucosyl-(1->2)-beta-D-galactosyl-(1->4)-N-acetyl-beta-D-glucosaminyl]oxy}nonanoate <=> GDP + H+ + methyl 8-{[alpha-L-Fuc-(1->2)-beta-D-Gal-(1->4)-[alpha-L-Fuc-(1->3)]-beta-D-GlcNAc]oxy}nonanoate
  62832, rxn55341; dG'0 -2.1 +/- 0.6 kcal/mol (eQuilibrator); Rhea 62832, 62833, 62834, 62835
GDP-beta-L-fucose + N-acetyl-alpha-neuraminosyl-(2->3)-beta-D-galactosyl-(1->4)-N-acetyl-beta-D-glucosamine <=> GDP + H+ + N-acetyl-alpha-neuraminosyl-(2->3)-beta-D-galactosyl-(1->4)-[alpha-L-fucosyl-(1->3)]-N-acetyl-beta-D-glucosamine
  62836, rxn55342; dG'0 -2.1 +/- 0.6 kcal/mol (eQuilibrator); Rhea 62836, 62837, 62838, 62839
GDP-beta-L-fucose + methyl 8-{[N-acetyl-alpha-neuraminosyl-(2->3)-beta-D-galactosyl-(1->4)-N-acetyl-beta-D-glucosaminyl]oxy}nonanoate <=> GDP + H+ + methyl 8-{[N-acetyl-alpha-neuraminosyl-(2->3)-beta-D-galactosyl-(1->4)-[alpha-L-fucosyl-(1->3)]-N-acetyl-beta-D-glucosaminyl]oxy}nonanoate
  62840, rxn55343; dG'0 -2.1 +/- 0.6 kcal/mol (eQuilibrator); Rhea 62840, 62841, 62842, 62843
Lacto-N-biose + GDP-beta-L-fucose <=> GDP + H+ + beta-D-galactosyl-(1->3)-[alpha-L-fucosyl-(1->4)]-N-acetyl-D-glucosamine
  62844, rxn55344; dG'0 -2.1 +/- 0.6 kcal/mol (eQuilibrator); Rhea 62844, 62845, 62846, 62847
GDP-beta-L-fucose + methyl 8-{[beta-D-galactosyl-(1->3)-N-acetyl-beta-D-glucosamyl]oxy}nonanoate <=> GDP + H+ + methyl 8-{[beta-D-galactosyl-(1->3)-[alpha-L-fucosyl-(1->4)]-N-acetyl-beta-D-glucosaminyl]oxy}nonanoate
  62848, rxn55345; dG'0 -2.1 +/- 0.6 kcal/mol (eQuilibrator); Rhea 62848, 62849, 62850, 62851
GDP-beta-L-fucose + methyl 8-{[alpha-L-fucosyl-(1->2)-beta-D-galactosyl-(1->3)-N-acetyl-beta-D-glucosaminyl]oxy}nonanoate <=> GDP + H+ + methyl 8-{[alpha-L-fucosyl-(1->2)-beta-D-galactosyl-(1->3)-[alpha-L-fucosyl-(1->4)]-N-acetyl-beta-D-glucosaminyl]oxy}nonanoate
  62852, rxn55346; dG'0 -2.1 +/- 0.6 kcal/mol (eQuilibrator); Rhea 62852, 62853, 62854, 62855
GDP-beta-L-fucose + methyl 8-{[N-acetyl-alpha-neuraminosyl-(2->3)-beta-D-galactosyl-(1->3)-N-acetyl-beta-D-glucosaminyl]oxy}nonanoate <=> GDP + H+ + methyl 8-{[N-acetyl-alpha-neuraminosyl-(2->3)-beta-D-galactosyl-(1->3)-[alpha-L-fucosyl-(1->4)]-N-acetyl-beta-D-glucosaminyl]oxy}nonanoate
  62856, rxn55347; dG'0 -2.1 +/- 0.6 kcal/mol (eQuilibrator); Rhea 62856, 62857, 62858, 62859
Acetyl-CoA + 7 H+ + 7 Malonyl-CoA => 2 H2O + 8 CoA + 7 CO2 + 7,9,10-trihydroxy-3-(2-oxopropyl)-1H-benzo[g]isochromen-1-one
  62860, rxn55348; Rhea 62860, 62861, 62862, 62863
S-Adenosyl-L-methionine + 7,9,10-trihydroxy-3-(2-oxopropyl)-1H-benzo[g]isochromen-1-one <=> S-Adenosyl-homocysteine + H+ + 9,10-dihydroxy-7-methoxy-3-(2-oxopropyl)-1H-benzo[g]isochromen-1-one
  62864, rxn55349; Rhea 62864, 62865, 62866, 62867
NADPH + O2 + H+ + 9,10-dihydroxy-7-methoxy-3-(2-oxopropyl)-1H-benzo[g]isochromen-1-one => H2O + NADP + methyl 2-[(3S)-9,10-dihydroxy-7-methoxy-1-oxo-1H,3H,4H-naphtho[2,3-c]pyran-3-yl]acetate
  62868, rxn55350; Rhea 62868, 62869, 62870, 62871
NADPH + O2 + H+ + (3S)-9,10-dihydroxy-7-methoxy-3-(2-oxopropyl)-1H,3H,4H-naphtho[2,3-c]pyran-1-one => H2O + NADP + semiviriditoxin
  62872, rxn55351; Rhea 62872, 62873, 62874, 62875
2 H+ + Donor-H2 + methyl 2-[(3S)-9,10-dihydroxy-7-methoxy-1-oxo-1H,3H,4H-naphtho[2,3-c]pyran-3-yl]acetate <=> Sulfur-Acceptors + semiviriditoxin
  62876, rxn55352; Rhea 62876, 62877, 62878, 62879; not balanced as written (CI:-2)
2 H+ + Donor-H2 + 9,10-dihydroxy-7-methoxy-3-(2-oxopropyl)-1H-benzo[g]isochromen-1-one <=> Sulfur-Acceptors + (3S)-9,10-dihydroxy-7-methoxy-3-(2-oxopropyl)-1H,3H,4H-naphtho[2,3-c]pyran-1-one
  62880, rxn55353; Rhea 62880, 62881, 62882, 62883; not balanced as written (CI:-2)
O2 + 4 semiviriditoxin => 2 H2O + 2 (M)-viriditoxin
  62884, rxn55354; Rhea 62884, 62885, 62886, 62887
LACT + GDP-beta-L-fucose <=> GDP + H+ + beta-D-galactosyl-(1->4)-[alpha-L-fucosyl-(1->3)]-D-glucose
  62888, rxn55355; Rhea 62888, 62889, 62890, 62891
Acetyl-CoA + 6 H+ + 6 Malonyl-CoA => 2 H2O + 7 CoA + 6 CO2 + nor-toralactone
  62892, rxn55356; Rhea 62892, 62893, 62894, 62895
GDP-beta-L-fucose + alpha-L-Fuc-(1->2)-beta-D-Gal-(1->3)-D-GlcNAc <=> GDP + H+ + alpha-L-Fuc-(1->2)-beta-D-Gal-(1->3)-[alpha-L-Fuc-(1->4)]-D-GlcNAc
  62896, rxn55357; dG'0 -2.1 +/- 0.6 kcal/mol (eQuilibrator); Rhea 62896, 62897, 62898, 62899
GDP-beta-L-fucose + alpha-L-Fuc-(1->2)-beta-D-Gal-(1->4)-D-GlcNAc <=> GDP + H+ + alpha-L-Fuc-(1->2)-beta-D-Gal-(1->4)-[alpha-L-Fuc-(1->3)]-D-GlcNAc
  62900, rxn55358; dG'0 -2.1 +/- 0.6 kcal/mol (eQuilibrator); Rhea 62900, 62901, 62902, 62903
GDP-beta-L-fucose + an alpha-Neu5Ac-(2->3)-beta-D-Gal-(1->3)-D-GlcNAc derivative <=> GDP + H+ + an alpha-Neu5Ac-(2->3)-beta-D-Gal-(1->3)-[alpha-L-Fuc-(1->4)]-beta-D-GlcNAc derivative
  62904, rxn55359; Rhea 62904, 62905, 62906, 62907
S-Adenosyl-L-methionine + nor-toralactone <=> S-Adenosyl-homocysteine + H+ + Toralactone
  62908, rxn55360; Rhea 62908, 62909, 62910, 62911
NADH + O2 + H+ + Toralactone => NAD + CO2 + 1-(3,4,5-trihydroxy-7-methoxynaphthalen-2-yl)propan-2-one
  62912, rxn55361; Rhea 62912, 62913, 62914, 62915
3 S-Adenosyl-L-methionine + an N-terminal L-alpha-aminoacyl-[protein] <=> 3 S-Adenosyl-homocysteine + 3 H+ + an N-terminal trimethyl-L-alpha-aminoacyl-[protein]
  62916, rxn55362; Rhea 62916, 62917, 62918, 62919; not balanced as written (CPDFORMERROR)
1alpha,25-dihydroxy-2beta-(1,3-dihydroxypropoxy)-cholecalciferol => 3-Hydroxypropanal + 1alpha,2beta,25-trihydroxycholecalciferol
  62920, rxn55363; dG'0 -9.6 +/- 0.4 kcal/mol (eQuilibrator); Rhea 62920, 62921, 62922, 62923
H2O + 4-Acetyl-1-(beta-D-ribofuranosyl)cytosine <=> Acetate + H+ + Cytidine
  62932, rxn55364; MetaCyc RXN-21270; Rhea 62932, 62933, 62934, 62935
H2O + N(4)-acetyl-2'-deoxycytidine <=> Acetate + H+ + Deoxycytidine
  62936, rxn55365; dG'0 -0.1 +/- 0.8 kcal/mol (eQuilibrator); Rhea 62936, 62937, 62938, 62939
H2O + N(4)-acetylcytosine <=> Acetate + H+ + Cytosine
  62940, rxn55366; dG'0 -0.1 +/- 0.8 kcal/mol (eQuilibrator); Rhea 62940, 62941, 62942, 62943
beta-D-Galactopyranosyl-(1->3)-N-acetyl-D-galactosamine + GDP-beta-L-fucose <=> GDP + H+ + alpha-L-fucosyl-(1->2)-beta-D-galactosyl-(1->3)-N-acetyl-D-galactosamine
  62964, rxn55367; dG'0 -2.1 +/- 0.6 kcal/mol (eQuilibrator); Rhea 62964, 62965, 62966, 62967
NADP + D-Lactate <=> NADPH + Pyruvate + H+
  62968, rxn55368; dG'0 7.0 +/- 0.6 kcal/mol (eQuilibrator); Rhea 62968, 62969, 62970, 62971
H2O + (9Z,12Z,15Z)-octadecatrienamide => NH3 + Linolenate
  62976, rxn55369; dG'0 -3.1 +/- 1.5 kcal/mol (dGPredictor); Rhea 62976, 62977, 62978, 62979
H2O + (9Z)-hexadecenamide => NH3 + Palmitoleic acid
  62980, rxn55370; dG'0 -3.1 +/- 1.5 kcal/mol (dGPredictor); Rhea 62980, 62981, 62982, 62983
H2O + Hexadecanamide => NH3 + Palmitate
  62984, rxn55371; dG'0 -3.1 +/- 1.5 kcal/mol (dGPredictor); Rhea 62984, 62985, 62986, 62987
H2O + Dodecanamide => NH3 + ddca
  62988, rxn55372; dG'0 -3.1 +/- 1.5 kcal/mol (dGPredictor); Rhea 62988, 62989, 62990, 62991
H2O + Myristamide => NH3 + Myristic acid
  62992, rxn55373; dG'0 -3.1 +/- 1.5 kcal/mol (dGPredictor); Rhea 62992, 62993, 62994, 62995
H2O + (8Z,11Z,14Z)-eicosatrienamide => NH3 + 8,11,14-Icosatrienoate
  62996, rxn55374; dG'0 -3.1 +/- 1.5 kcal/mol (dGPredictor); Rhea 62996, 62997, 62998, 62999
H2O + (11Z,14Z,17Z)-eicosatrienamide => NH3 + ETA
  63000, rxn55375; dG'0 -3.1 +/- 1.5 kcal/mol (dGPredictor); Rhea 63000, 63001, 63002, 63003
H2O + (11Z,14Z)-eicosadienamide => NH3 + Icosadienoic acid
  63004, rxn55376; dG'0 -3.1 +/- 1.5 kcal/mol (dGPredictor); Rhea 63004, 63005, 63006, 63007
H2O + (6Z)-octadecenamide => NH3 + Petroselinic acid
  63008, rxn55377; dG'0 -3.1 +/- 1.5 kcal/mol (dGPredictor); Rhea 63008, 63009, 63010, 63011
Farnesyldiphosphate + Orsellinate => PPi + ilicicolinate B
  63012, rxn55378; MetaCyc RXN-20901; Rhea 63012, 63013, 63014, 63015
H2O + (5Z,8Z,11Z,14Z)-eicosatetraenamide => NH3 + Arachidonate
  63016, rxn55379; dG'0 -3.1 +/- 1.5 kcal/mol (dGPredictor); Rhea 63016, 63017, 63018, 63019
H2O + (9Z,12Z)-octadecadienamide <=> NH3 + Linoleate
  63020, rxn55380; dG'0 -3.1 +/- 1.5 kcal/mol (dGPredictor); Rhea 63020, 63021, 63022, 63023
H2O + (13Z)-docosenamide => NH3 + Erucic acid
  63024, rxn55381; dG'0 -3.1 +/- 1.5 kcal/mol (dGPredictor); Rhea 63024, 63025, 63026, 63027
H2O + (15Z)-tetracosenamide => NH3 + Nervonic acid
  63028, rxn55382; dG'0 -3.1 +/- 1.5 kcal/mol (dGPredictor); Rhea 63028, 63029, 63030, 63031
H2O + Stearamide => NH3 + ocdca
  63036, rxn55383; dG'0 -3.1 +/- 1.5 kcal/mol (dGPredictor); Rhea 63036, 63037, 63038, 63039
H2O + ML-236B => H+ + mevinic carboxylate
  63044, rxn55384; dG'0 -7.7 +/- 0.8 kcal/mol (eQuilibrator); Rhea 63044, 63045, 63046, 63047
H2O + pravastatin lactone => H+ + Pravastatin
  63048, rxn55385; dG'0 -7.7 +/- 0.8 kcal/mol (eQuilibrator); Rhea 63048, 63049, 63050, 63051
H2O + 1-O-methyl-(5Z,8Z,11Z,14Z)-eicosatetraenoate <=> H+ + Methanol + Arachidonate
  63052, rxn55386; Rhea 63052, 63053, 63054, 63055
S-Adenosyl-L-methionine + Acetyl-CoA + H+ + 3 Malonyl-CoA => 4 CoA + 3 CO2 + S-Adenosyl-homocysteine + 5-methylorsellinate
  63056, rxn55387; Rhea 63056, 63057, 63058, 63059
ATP + NADPH + H+ + 5-methylorsellinate <=> NADP + PPi + AMP + 2,4-dihydroxy 5,6-dimethylbenzaldehyde
  63060, rxn55388; dG'0 -1.2 +/- 0.6 kcal/mol (eQuilibrator); Rhea 63060, 63061, 63062, 63063
Acetyl-CoA + 3 H+ + 3 Malonyl-CoA => 4 CoA + 3 CO2 + tetraacetate lactone
  63064, rxn55389; Rhea 63064, 63065, 63066, 63067
Acetyl-CoA + 3 H+ + 3 Malonyl-CoA => 4 CoA + 4 CO2 + Orcinol
  63072, rxn55390; Rhea 63072, 63073, 63074, 63075
Acetyl-CoA + 3 H+ + 3 Malonyl-CoA => 4 CoA + 3 CO2 + 2',4',6'-trihydroxyacetophenone
  63076, rxn55391; Rhea 63076, 63077, 63078, 63079
ATP + 2 H+ + Donor-H2 + ilicicolinate B <=> PPi + AMP + Sulfur-Acceptors + ilicicolin B
  63080, rxn55392; Rhea 63080, 63081, 63082, 63083; not balanced as written (CI:-2)
O2 + Cl- + FADH2 + ilicicolin B => 2 H2O + FAD + ilicicolin A
  63084, rxn55393; Rhea 63084, 63085, 63086, 63087
S-Adenosyl-L-methionine + a ribonucleotide in U6 snRNA <=> S-Adenosyl-homocysteine + H+ + a 2'-O-methylribonucleotide in U6 snRNA
  63088, rxn55394; Rhea 63088, 63089, 63090, 63091; not balanced as written (CPDFORMERROR)
NADPH + O2 + H+ + ilicicolin A => H2O + NADP + ilicicolin A epoxide
  63092, rxn55395; Rhea 63092, 63093, 63094, 63095
ilicicolin A epoxide => ilicicolin C
  63096, rxn55396; Rhea 63096, 63097, 63098, 63099
NADPH + O2 + H+ + ilicicolin C => 2 H2O + NADP + ascochlorin
  63100, rxn55397; Rhea 63100, 63101, 63102, 63103
NADPH + O2 + H+ + ilicicolin A epoxide => H2O + NADP + 16-hydroxy-ilicicolin A epoxide
  63104, rxn55398; Rhea 63104, 63105, 63106, 63107
16-hydroxy-ilicicolin A epoxide <=> ascofuranol
  63108, rxn55399; dG'0 -1.5 +/- 0.4 kcal/mol (eQuilibrator); Rhea 63108, 63109, 63110, 63111
Sulfur-Acceptors + ascofuranol <=> 2 H+ + Donor-H2 + ascofuranone
  63112, rxn55400; Rhea 63112, 63113, 63114, 63115; not balanced as written (CI:2)
H2O + (11Z)-eicosenamide => NH3 + Icosenoic acid
  63120, rxn55401; dG'0 -3.1 +/- 1.5 kcal/mol (dGPredictor); Rhea 63120, 63121, 63122, 63123
H2O + N-(2-hydroxyethyl)octadecanamide <=> Aminoethanol + ocdca
  63124, rxn55402; dG'0 2.5 +/- 0.7 kcal/mol (eQuilibrator); MetaCyc RXN-20508; Rhea 63124, 63125, 63126, 63127
H2O + N-docosanoyl-ethanolamine <=> Aminoethanol + Docosanoate
  63128, rxn55403; dG'0 2.5 +/- 0.7 kcal/mol (eQuilibrator); Rhea 63128, 63129, 63130, 63131
GSH + Methylcobalamin + apo-[alkylcobalamin reductase] <=> H+ + S-Methyl GSH + cob(I)alamin-[alkylcobalamin reductase]
  63132, rxn55404; Rhea 63132, 63133, 63134, 63135; not balanced as written (CPDFORMERROR)
GSH + adenosylcob(III)alamin + apo-[alkylcobalamin reductase] <=> H+ + S-adenosylglutathione + cob(I)alamin-[alkylcobalamin reductase]
  63136, rxn55405; Rhea 63136, 63137, 63138, 63139; not balanced as written (CPDFORMERROR)
H2O + N-tetracosanoyl-taurine <=> Taurine + tetracosanoate
  63140, rxn55406; dG'0 -1.2 +/- 0.5 kcal/mol (eQuilibrator); Rhea 63140, 63141, 63142, 63143
H2O + N-(15Z-tetracosenoyl)-ethanolamine <=> Aminoethanol + Nervonic acid
  63144, rxn55407; dG'0 2.5 +/- 0.7 kcal/mol (eQuilibrator); Rhea 63144, 63145, 63146, 63147
H2O + N-(9Z-octadecenoyl)-taurine <=> Taurine + Oleate
  63148, rxn55408; dG'0 -1.2 +/- 0.5 kcal/mol (eQuilibrator); Rhea 63148, 63149, 63150, 63151
H2O + H+ + an N-fatty acyl-taurine <=> Carboxylic acid + Taurine
  63152, rxn55409; Rhea 63152, 63153, 63154, 63155
H2O + N-docosanoyl-taurine <=> Taurine + Docosanoate
  63156, rxn55410; dG'0 -1.2 +/- 0.5 kcal/mol (eQuilibrator); Rhea 63156, 63157, 63158, 63159
H2O + N-(15Z-tetracosenoyl)-taurine <=> Taurine + Nervonic acid
  63160, rxn55411; dG'0 -1.2 +/- 0.5 kcal/mol (eQuilibrator); Rhea 63160, 63161, 63162, 63163
H2O + N-tricosanoyl-taurine <=> Taurine + tricosanoate
  63164, rxn55412; dG'0 -1.2 +/- 0.5 kcal/mol (eQuilibrator); Rhea 63164, 63165, 63166, 63167
L-Cysteine + Fumarate => S-(2-succino)-L-cysteine
  63168, rxn55413; MetaCyc RXN-22606; Rhea 63168, 63169, 63170, 63171
(25S)-3-oxocholest-4-en-26-oyl-CoA <=> (25R)-3-oxocholest-4-en-26-oyl-CoA
  63172, rxn55414; dG'0 0.0 +/- 0.0 kcal/mol (eQuilibrator); Rhea 63172, 63173, 63174, 63175
(2S)-ibuprofenoyl-CoA <=> (2R)-ibuprofenoyl-CoA
  63176, rxn55415; dG'0 0.0 +/- 0.0 kcal/mol (eQuilibrator); Rhea 63176, 63177, 63178, 63179
NADPH + 2 O2 => NADP + H+ + 2 O2-
  63180, rxn55416; Rhea 63180, 63181, 63182, 63183
2 H+ + Tyramine + Protocatechualdehyde + Donor-H2 <=> H2O + Norbelladine + Sulfur-Acceptors
  63188, rxn55417; Rhea 63188, 63189, 63190, 63191; not balanced as written (CI:-2)
O2 + [(1R)-1-hydroxy-2-(trimethylamino)ethyl]phosphonate => Phosphate + 2 H+ + BET
  63192, rxn55418; MetaCyc RXN-21276; Rhea 63192, 63193, 63194, 63195
4--1-D-Ribitylamino-5-aminouracil + Glyoxal => H2O + 5-(2-oxoethylideneamino)-6-(D-ribitylamino)uracil
  63208, rxn55419; Rhea 63208, 63209, 63210, 63211
2-Oxopropanal + 4--1-D-Ribitylamino-5-aminouracil <=> H2O + 5-(2-oxopropylideneamino)-6-(D-ribitylamino)uracil
  63212, rxn55420; Rhea 63212, 63213, 63214, 63215
L-Lysine + 7-cyano-7-carbaguanosine(15) in tRNA <=> 7-N-[(5S)-5-amino-5-carboxypentyl]formamidino-7-deazaguanosine(15) in tRNA
  63216, rxn55421; Rhea 63216, 63217, 63218, 63219; not balanced as written (CPDFORMERROR)
S-Adenosyl-L-methionine + 7-N-[(5S)-5-amino-5-carboxypentyl]formamidino-7-deazaguanosine(15) in tRNA <=> L-Methionine + 2 H+ + delta1-Piperideine-6-L-carboxylate + 5'-Deoxyadenosine + archaeosine(15) in tRNA
  63220, rxn55422; Rhea 63220, 63221, 63222, 63223; not balanced as written (CPDFORMERROR)
O2 + 2-Arachidonoylglycerol => 2-[12-hydroperoxy-(5Z,8Z,10E,14Z)-eicosatetraenoyl]-glycerol
  63224, rxn55423; Rhea 63224, 63225, 63226, 63227
ATP + Streptomycin => PPi + 6-O-adenylylstreptomycin
  63236, rxn55424; MetaCyc RXN-21996; Rhea 63236, 63237, 63238, 63239